Type: chemical
Organism: Homo sapiens

Targets:
1. [this chemical] down-regulates the activity of FLT1 by chemical inhibition. PMID 22037378
2. [this chemical] down-regulates the activity of KDR by chemical inhibition. PMID 22037378
3. [this chemical] down-regulates the activity of PDGFRB by chemical inhibition. PMID 22037378

Regulator: 5-[(Z)-(5-Fluoro-2-oxo-1H-indol-3-ylidene)methyl]-N-[(2S)-2-hydroxy-3-morpholin-4-ylpropyl]-2,4-dimethyl-3H-pyrrole-3-carboxamide
Identifier: CID:73755145